MNXR200791: reaction in the MetaNetX namespace

Reaction: N-acetyl-L-phenylalanine = N-acetyl-D-phenylalanine
Mass and charge balanced.
Compounds:
- N-acetyl-L-phenylalanine (MNXM4052; chebi:57702), C11H12NO3, charge -1, SMILES CC(=O)N[C@@H](CC1=CC=CC=C1)C(=O)[O-]
- N-acetyl-D-phenylalanine (MNXM8908; chebi:143878), C11H12NO3, charge -1, SMILES CC(=O)N[C@H](CC1=CC=CC=C1)C(=O)[O-]

The same reaction in each source database:
- Rhea 62772: N-acetyl-D-phenylalanine = N-acetyl-L-phenylalanine
